Caption: Histidine metabolism with detailed regulation status of matched metabolites from annotation and Mummichog. Mummichog outputs hits by its own annotation algorithms and the matches with our own annotation were mapped in the metabolism map, where red dots identify the upregulated metabolites in this specific pathway
Paper: Evaluating Differential Metabolic Profiles by Prostate Cancer Risk Among Prostate Cancer Patients. Tuo Liu, et al. Metabolites. 2025 Dec;15(12). PMC12735200, F3
Pathway figure: Histidine metabolism with detailed regulation status of matched metabolites from annotation and Mummichog
